Kinetic measurements of one enzymatic reaction
Also curated for: Lactobacillus plantarum EC 2.5.1.31 ditrans,polycis-undecaprenyl-diphosphate synthase [(2E,6E)-farnesyl-diphosphate specific] (PMID 728420).

Reaction: n Isopentenyl diphosphate + Geranylgeranyl diphosphate <-> n Diphosphate + Polyprenyl diphosphate (SABIO-RK)